Type: synthetic organic

Targets:
poly(ADP-ribose) polymerase 1 [PARP1] (inhibitor, inhibition; pKd 7.7; human; PMID 19354255)
poly (ADP-ribose) polymerase 3 [PARP3] (inhibitor, inhibition; pKd 7.2; human; PMID 19354255)

Ligand: KU0058948